A biochemical reaction

[Equation]
cyclo-Dopa 5-O-glucoside + UDP-glucuronate <=> cyclo-Dopa-glucuronylglucoside + UDP

[Compounds]
* UDP (C00015, C9H14N2O12P2)
* UDP-glucuronate (C00167, C15H22N2O18P2)
* cyclo-Dopa 5-O-glucoside (C17751, C15H19NO9)
* cyclo-Dopa-glucuronylglucoside (C17752, C21H27NO15)

[Substrate-product pairs]
* UDP / UDP-glucuronate (RC00005)
* cyclo-Dopa 5-O-glucoside / cyclo-Dopa-glucuronylglucoside (RC00049)

[Pathways]
* Betalain biosynthesis (map00965)
* Biosynthesis of secondary metabolites (map01110)

Name of this reaction: UDP-glucuronate:cyclo-DOPA-5-O-glucoside 2'-O-beta-D-glucuronosyltransferase
KEGG reaction R08817

[Enzymes]
* (EC 2.4.1.-)
